PTPLAD1 (Very-long-chain (3R)-3-hydroxyacyl-CoA dehydratase 3, Q9P035), Homo sapiens

Lipid metabolism enzyme curated in SwissLipids (SLP:000000439). Curated reactions: 1.

1. (3R)-hydroxyhexadecanoyl-CoA => (2E)-hexadecenoyl-CoA + H2O (RHEA:39160)